Automatic matches of the figure's words to Homo sapiens gene names (unchecked): KLHL27, FDFT1, SQLE

Caption: Expression patterns of T. ammi unigenes involved in the terpenoid biosynthetic pathways. The ko00902 section is an assumption by the authors according to our data and literature reviews. Sum of FPKMs of all transcripts related to each gene is used. Solid arrows represent established biosynthetic steps, whereas broken arrows illustrate the involvement of multiple enzymatic reactions. Ko numbers show the KEGG maps code related to each pathway. DMAPP, dimethylallyl pyrophosphate; DXS, 1-deoxy-D-xylulose 5-phosphate synthase; DXR, 1-deoxy-D-xylulose 5-phosphate reductoisomerase; FPP, farnesyl pyrophosphate; FPS, FPP synthase; GA, gibberellin; GA20ox, GA 20-oxidase; GA30ox, GA 30-oxidase; GGPP, geranylgeranyl pyrophosphate; GGPS, GGPP synthase; GPP, geranyl pyrophosphate; GDS, GPP synthase; HMG-CoA, hydroxymethylglutaryl-CoA; HMGR, HMG-CoA reductase; HMGS, HMG-CoA synthase; IPI, isopentenyl pyrophosphate isomerase; IPP, isopentenyl pyrophosphate; KAO, ent-kaurenoic acid oxidase; TPS, terpene synthase; MCT, 2-C-methyl-D-erythritol 4-phosphate cytidylyltransferase; MK, mevalonate kinase; MDD, mevalonate diphosphate decarboxylase; PMK, phosphomevalonate kinase.
Paper: Comparative transcriptome analysis to identify putative genes involved in thymol biosynthesis pathway in medicinal plant Trachyspermum ammi L. Mehdi Soltani Howyzeh, et al. Sci Rep. 2018;8:13405. PMC6128898, F9
Pathway figure: Expression patterns of T
